sar1b (ZFIN:ZDB-GENE-040426-1958)
Organism: Danio rerio
Type: Gene Ontology causal activity model

Annotated activities:
- sar1b acts causally upstream of or within central nervous system development [PMID 25559265]
- sar1b acts causally upstream of or within intestinal cholesterol absorption [PMID 25559265]
- sar1b acts causally upstream of or within organ growth [PMID 25559265]
- sar1b acts causally upstream of or within embryonic viscerocranium morphogenesis [PMID 25559265]